Toll-like receptors (TLRs) and their role in the evasion of the immune response induced by hMPV
Human Metapneumovirus: Mechanisms and Molecular Targets Used by the Virus to Avoid the Immune System. Jorge A. Soto, et al. Front Immunol. 2018;9:2466. PMC6207598, F2

Toll-like receptors (TLRs) and their role in the evasion of the immune response induced by hMPV. The figure shows the effect of different TLRs in response to hMPV-infection. (1) At the surface of the host cell, TLR4 (green receptor) is associated with the inhibition of type-I IFN. (2) In the intracellular space, TLR3 (red receptor) is involved in the negative regulation of the MyD88/TRAF6/IKKα pathway. (3) The roles of TLRs 7 and 9 (purple and yellow receptor, respectively) in hMPV infection are currently unclear.

Possible Homo sapiens genes, matched automatically to the figure's text: MYD88, TRAF6, TLR4, TLR3, TLR7, TLR9
